5,10-Methylene-H4SPT (cpd20060) in ModelSEED biochemistry

formula C36H48N7O19P, charge -4, mass 917.0; SMILES CC1[C@H]2[C@H](C)Nc3nc(N)[nH]c(=O)c3N2CN1c1ccc(C[C@H](O)[C@H](O)[C@H](O)CO[C@H]2O[C@H](COP(=O)([O-])O[C@@H](CCC(=O)[O-])C(=O)N[C@@H](CCC(=O)[O-])C(=O)[O-])[C@@H](O)[C@H]2O)cc1; InChIKey AXTQDQLSPVRFFQ-YDYIGBEGSA-J

Synonyms: 5,10-Methylene-tetrahydrosarcinapterin; 5,10-methylene-tetrahydrosarcinapterin; Methylene-tetrahydrosarcinapterin; methylene-H4SPT; methylene-tetrahydrosarcinapterin

KEGG C18798; MetaCyc CPD-10

Formed in:
- 5-Methyl-H4SPT + Oxidized-Factor-F420 <=> 5,10-Methylene-H4SPT + Reduced-Factor-F420 (rxn20187, EC 1.5.98.-, 1.5.99.-)
Consumed in:
- H+ + 5,10-Methylene-H4SPT + Oxidized-Factor-F420 <=> methenyl-tetrahydrosarcinapterin + Reduced-Factor-F420 (rxn20214, EC 1.5.99.-)